T-LGL Survival Network 2008 (SBML model, repository cristian11fg/cellcollective-boolean-reduction) (part 1 of 2)

Publication: PMID 18852469

T cell large granular lymphocyte (T-LGL) leukemia features a clonal expansion of antigen-primed, competent, cytotoxic T lymphocytes (CTL). To systematically understand signaling components that determine the survival of CTL in T-LGL leukemia, we constructed a T-LGL survival signaling network by integrating the signaling pathways involved in normal CTL activation and the known deregulations of survival signaling in leukemic T-LGL. This network was subsequently translated into a predictive, discrete, dynamic model. Our model suggests that the persistence of IL-15 and PDGF is sufficient to reproduce all known deregulations in leukemic T-LGL. This finding leads to the following predictions: (i) Inhibiting PDGF signaling induces apoptosis in leukemic T-LGL. (ii) Sphingosine kinase 1 and NF?B are essential for the long-term survival of CTL in T-LGL leukemia. (iii) NF?B functions downstream of PI3K and prevents apoptosis through maintaining the expression of myeloid cell leukemia sequence 1. (iv) T box expressed in T cells (T-bet) should be constitutively activated concurrently with NF?B activation to reproduce the leukemic T-LGL phenotype. We validated these predictions experimentally. Our study provides a model describing the signaling network involved in maintaining the long-term survival of competent CTL in humans. The model will be useful in identifying potential therapeutic targets for T-LGL leukemia and generating long-term competent CTL necessary for tumor and cancer vaccine development.

Compartments: extracellular; cytosol

Species
- TAX [extracellular]: symbol S_35; fixed. External activator in the 2008 T-LGL Survival Signaling Network This is an external node [1].
- IFNG [extracellular]: symbol S_38; fixed. External Activator in the 2008 T-LGL Survival Signaling Network External activator of the model
- Stimuli [extracellular]: symbol S_40; fixed. External activator in the 2008 T-LGL Survival Signaling Network This is an external node [1].
- PDGF [extracellular]: symbol S_42; fixed. External activator in the 2008 T-LGL Survival Signaling Network
- Stimuli2 [extracellular]: symbol S_48; fixed. External activator in the 2008 T-LGL Survival Signaling Network This is an external node [1]
- IL15 [extracellular]: symbol S_56; fixed. External activator in the 2008 T-LGL Survival Signaling Network
- CD45 [extracellular]: symbol S_60; fixed. Protein Tyrosine Phosphatase, receptor type, C UniProt ID: P08575
- TRADD [cytosol]: symbol S_1; initial 0; levels 0-1. TNFRSF1A-associated via death domain [Homo sapiens (human)]
- BID [cytosol]: symbol S_2; initial 0; levels 0-1. BH3 interacting domain death agonist [Homo sapiens (human)] UniProt Accession ID: P55957
- SMAD [cytosol]: symbol S_3; initial 0; levels 0-1. small mothers against decapentaplegic 2 UniProt AccessionID: Q15796
- Caspase [cytosol]: symbol S_4; initial 0; levels 0-1. Caspase3, Apoptosis cysteine related peptidase UniProt Accession ID: P42574
- JAK [cytosol]: symbol S_5; initial 0; levels 0-1. Janus kinase 1 (a protein tyrosine kinase) UniProt AccessionID: P23458 Janus kinase 2 (a protein tyrosine kinase) UniProt AccessionI
- MCL1 [cytosol]: symbol S_6; initial 0; levels 0-1. myeloid cell leukemia sequence 1 (BCL2-related) UniProt AccessionID: Q07820 For more info:
- Ceramide [cytosol]: symbol S_7; initial 0; levels 0-1. Ceramide, a small molecule for more info: http://www.ncbi.nlm.nih.gov/mesh/68002518
- IL2RB [cytosol]: symbol S_8; initial 0; levels 0-1. Formation of the interleukin 2 low affinity receptor complex with interleukin 2 receptor, beta, gamma, also response to interleukin 15 UniProt Accession ID: P14784
- sFas [cytosol]: symbol S_9; initial 0; levels 0-1. Fas (TNF receptor superfamily, member 6)
- GZMB [cytosol]: symbol S_10; initial 0; levels 0-1. Granzyme B (granzyme 2, cytotoxic T-lymphocyte-associated serine esterase 1) [Homo sapiens (human)]
- TBET [cytosol]: symbol S_11; initial 0; levels 0-1. T-box expressed in T cells T-box 21 (TBX21) UniProt Accession ID: Q9UL17
- IL2RA [cytosol]: symbol S_12; initial 0; levels 0-1. Formation of the interleukin 2 high affinity receptor complex with the interleukin 2 receptor: alpha, beta, gamma
- GPCR [cytosol]: symbol S_13; initial 0; levels 0-1. G protein coupled receptors (mouse) UniProt AccessionID: P35413
- TCR [cytosol]: symbol S_14; initial 0; levels 0-1. Zeta-chain (TCR) associated protein kinase 70kDa [Homo sapiens(human)]
- IFNG [cytosol]: symbol S_15; initial 0; levels 0-1. Interferon, gamma [Homo sapiens(human)] UniProt Accession ID: P01579 Gene
- STAT3 [cytosol]: symbol S_16; initial 0; levels 0-1. signal transducer and activator of transcription 3 (acute-phase response factor) (STAT3) UniProt Accession ID: P40763 Gene Name: STAT3 Gene ID: 6774 signal tra
- CREB [cytosol]: symbol S_17; initial 0; levels 0-1. cAMP responsive element binding protein 1 Cyclic AMP-responsive element-binding protein 1 UniProt ID: P16220 Gene Name: CREB1
- A20 [cytosol]: symbol S_18; initial 0; levels 0-1. Tumor necrosis factor, alpha-induced protein 3 UniProt Accession ID: P21580
- PDGFR [cytosol]: symbol S_19; initial 0; levels 0-1. platelet-derived growth factor receptor, alpha polypeptide UniProt AccessionID: P09619
- SPHK1 [cytosol]: symbol S_20; initial 0; levels 0-1. sphingosine kinase 1 UniProt AccessionID: Q9NYA1 Fore more info: http://www.ncbi.nlm.nih.gov/mesh/67022648
- IL2RAT [cytosol]: symbol S_21; initial 0; levels 0-1. transcript of interleukin 2 recoptor, alpha
- IAP [cytosol]: symbol S_22; initial 0; levels 0-1. baculoviral IAP repeat-containing 2 (BIRC2) UniProt Accession ID: Q13490 baculoviral IAP repeat-containing 3 (BIRC3) UniProt Accession ID: Q13489 baculoviral IAP repeat-containing 4 (BIRC4)
- RAS [cytosol]: symbol S_23; initial 0; levels 0-1. Raspberry Ras-like protein 2 (RAS) UniProt ID: P04388 Gene Name: ras
- P2 [cytosol]: symbol S_24; initial 0; levels 0-1. T cell activation signal stimulation
- FYN [cytosol]: symbol S_25; initial 0; levels 0-1. FYN oncogene related to SRC, FGR, YES
- IL2 [cytosol]: symbol S_26; initial 0; levels 0-1. Interleukin 2 [Homo sapiens (human)]
- PI3K [cytosol]: symbol S_27; initial 0; levels 0-1. PIK3CA = phosphoinositide-3-kinase, catalytic, alpha polypeptide UniProt ID: P42336
- FLIP [cytosol]: symbol S_28; initial 0; levels 0-1. FLICE inhibitory protein/ CASP8 and FADD-like apoptosis regulator For more info:
- TNF [cytosol]: symbol S_29; initial 0; levels 0-1. tumor necrosis factor (TNF superfamily, member 2) UniProt Accession ID: P01375
- LCK [cytosol]: symbol S_30; initial 0; levels 0-1. lymphocyte specific Src-family protein tyrosine kinase p56lck UniProt ID: P06239 Gene Name: LCK
- P27 [cytosol]: symbol S_31; initial 0; levels 0-1. cyclin-dependent kinase inhibitor 2B (CDKN2B) UniProt Accession ID: P42772 cyclin-dependent kinase inhibitor 1A (CDKN1A) UniProt Accession ID: Q6FI05 cyclin-dependent kinase inhibitor 1B (CDKN1B) UniProt
- TPL2 [cytosol]: symbol S_32; initial 0; levels 0-1. Mitogen-activated protein kinase kinase kinase 8 [Homo sapiens (human)] UniProt Accession ID: P41279
- NFKB [cytosol]: symbol S_33; initial 0; levels 0-1. nuclear factor of kappa light polypeptide gene enhancer in B-cells 1 & RELA
- IFNGT [cytosol]: symbol S_34; initial 0; levels 0-1. transcript of interferon, gamma
- Fas [cytosol]: symbol S_36; initial 0; levels 0-1. Fas (TNF receptor superfamily, member 6) Uniprot ID: P25445
- Proliferation [cytosol]: symbol S_37; initial 0; levels 0-1. Cell Event [1]
- S1P [cytosol]: symbol S_39; initial 0; levels 0-1. Sphingosine-1-phosphate PubChem ID: 5283560
- GAP [cytosol]: symbol S_41; initial 0; levels 0-1. GTPase-activating protein 1 (GAP1) [fruit fly] UniProt ID: P48423 Gene Name: gap1
- NFAT [cytosol]: symbol S_43; initial 0; levels 0-1. nuclear factor of activated T-cells, cytoplasmic, calcineurin-dependent (NFAT homolog)
- FasL [cytosol]: symbol S_44; initial 0; levels 0-1. Fas ligand (TNF superfamily, member 6) UniProt Accession ID: P48023
- MEK [cytosol]: symbol S_45; initial 0; levels 0-1. mitogen-activated protein kinase kinase 1 MAP2K5: UniProt Accession ID: Q13163 MAP2K6: UniProt Accession ID: P52564 MAP2K3: UniProt Accession ID: P467
- IL2RBT [cytosol]: symbol S_46; initial 0; levels 0-1. transcript of interleukin 2 receptor, beta; presence of the interleukin 2 low affinity receptor complex; also response to interleukin 15
- Cytoskeleton_signaling [cytosol]: symbol S_47; initial 0; levels 0-1. Indication of the cellular activities
- RANTES [cytosol]: symbol S_49; initial 0; levels 0-1. CCL5 chemokine (C-C motif) ligand 5 RANTES Overexpression; elevation in patient sera 9 UniProt AccessionID: P13501 CCL3 chemokine (C-C motif) ligand 3 MIP-1-alp
- ERK [cytosol]: symbol S_50; initial 0; levels 0-1. From the paper [1]: MAPK1 = mitogen-activated protein kinase 1 UniProt ID: P28482 Gene Name: MAPK1 Gene ID: 5594 MAPK3 = mitogen-activated protein kinase 3